Non-canonical polycomb repressive complex 1.6, RING2-YAF2 variant
Organism: Homo sapiens
Complex Portal accession: CPX-2557
Also called: ncPRC1.6 complex; Non-canonical PRC1 complex

E3 ubiquitin-protein ligase that acts as a transcriptional repressor by mediating the monoubiquitination of Lys-119 of histone H2A, compacting chromatin, stalling RNA polymerase II and transcriptionally silencing genes critical for development.

Properties: The RNF2 and PCGF component associate through extensive contacts between partially hydrophilic surfaces of their RING fingers, forming a heterodimeric RING ubiquitin ligase.

Gene Ontology: chromatin (GO:0000785); heterochromatin formation (GO:0031507); PRC1 complex (GO:0035102); negative regulation of DNA-templated transcription (GO:0045892); histone ubiquitin ligase activity (H2A-K119 specific) (GO:0140862)

Components:
- the complex MGA-MAX transcriptional repressor complex (CPX-2551)
- the complex E2F6-DP1 transcriptional repressor complex (CPX-2552)
- YAF2 (YY1-associated factor 2, UniProt Q8IY57)
- L3MBTL2 (Lethal(3)malignant brain tumor-like protein 2, UniProt Q969R5)
- RNF2 (E3 ubiquitin-protein ligase RING2, UniProt Q99496)
- PCGF6 (Polycomb group RING finger protein 6, UniProt Q9BYE7)

All protein subunits: E2F6, L3MBTL2, MAX, MGA, PCGF6, RNF2, TFDP1, YAF2
EC: 2.3.2.27
Evidence: biological system reconstruction evidence based on inference from background scientific knowledge used in manual assertion (ECO:0005547)
References: PMID 29381691, PMID 22325352, PMID 33202645